Reaction: Gly-Cys (MNXM1093058) + H2O (WATER) = glycine (MNXM29) + L-cysteine (MNXM738068)
Not balanced or not checked.
Compounds:
- Gly-Cys (MNXM1093058; biggM:gly_cys)
- H2O (WATER; mnx:WATER), H2O, charge 0, SMILES [H]O[H]
- glycine (MNXM29; chebi:57305), C2H5NO2, charge 0, SMILES [NH3+]CC(=O)[O-]
- L-cysteine (MNXM738068; chebi:35235), C3H7NO2S, charge 0, SMILES [NH3+][C@@H](CS)C(=O)[O-]

The same reaction in each source database:
- BiGG: L-Cysteine + Glycine = H2O H2O + Gly-Cys

Names: Gly-Cys aminopeptidase

Source identifiers: BiGG GLYCYSAP
MetaNetX MNXR157861
